MNXR132933: dopamine beta-monooxygenase

Reaction: N-(4-Chlorophenyl)-N'-hydroxyguanidine + tyramine + O2 = N-(4-Chlorophenyl)-N'-nitrosoimine + (R)-octopamine + H2O
Not balanced or not checked.
EC numbers: 1.14.17.1 (dopamine beta-monooxygenase)

The same reaction in each source database:
- SABIO-RK 6767: O2 + Tyramine + N-(4-Chlorophenyl)-N'-hydroxyguanidine = H2O + 1-(4-Hydroxyphenyl)-2-aminoethanol + N-(4-Chlorophenyl)-N'-nitrosoimine
